Type: synthetic organic, approved drug

Targets:
1. ETA receptor [Ednra] (antagonist; pA2 7.2; rat; PMID 8035319)
2. ETB receptor [EDNRB] (antagonist; pKi 7.1; human; PMID 8035319)
3. ETB receptor [Ednrb] (antagonist, family selective; pA2 6.0; rat; PMID 8035319)

Ligand: bosentan